MNXR119615: reaction in the MetaNetX namespace

Reaction: malonyl-CoA + a holo-[PigH polyketide synthase/acyl-carrier protein] = a malonyl-[PigH] + CoA
Mass and charge balanced.
Compounds:
- malonyl-CoA (MNXM1106093; chebi:57384), C24H33N7O19P3S, charge -5, SMILES CC(C)(COP(=O)([O-])OP(=O)([O-])OC[C@H]1O[C@@H](N2C=NC3=C2N=CN=C3N)[C@H](O)[C@@H]1OP(=O)([O-])[O-])[C@@H](O)C(=O)NCCC(=O)NCCSC(=O)CC(=O)[O-]
- a holo-[PigH polyketide synthase/acyl-carrier protein] (MNXM147983; metacycM:PigH), C14H25N3O8PS*2, charge -1, SMILES [*]N[C@@H](COP(=O)([O-])OCC(C)(C)[C@@H](O)C(=O)NCCC(=O)NCCS)C([*])=O
- a malonyl-[PigH] (MNXM147990; metacycM:malonyl-PigH), C17H26N3O11PS*2, charge -2, SMILES [*]N[C@@H](COP(=O)([O-])OCC(C)(C)[C@@H](O)C(=O)NCCC(=O)NCCSC(=O)CC(=O)[O-])C([*])=O
- CoA (MNXM727276; chebi:57287), C21H32N7O16P3S, charge -4, SMILES CC(C)(COP(=O)([O-])OP(=O)([O-])OC[C@H]1O[C@@H](N2C=NC3=C2N=CN=C3N)[C@H](O)[C@@H]1OP(=O)([O-])[O-])[C@@H](O)C(=O)NCCC(=O)NCCS
EC numbers: 2.3.1

The same reaction in each source database:
- MetaCyc RXN-15783: malonyl-CoA + a holo-[PigH polyketide synthase/acyl-carrier protein] => a malonyl-[PigH] + coenzyme A
